MNXR171716: reaction in the MetaNetX namespace

Reaction: O2 (MNXM735438) + 1-O-methyl-20-hydroxy-(5Z,8Z,11Z,14Z)-eicosatetraenoate (MNXM747821) = 1-O-methyl-12-hydroperoxy-20-hydroxy-(5Z,8Z,10E,14Z)-eicosatetraenoate (MNXM747823)
Mass and charge balanced.
Compounds:
- O2 (MNXM735438; chebi:15379), O2, charge 0, SMILES O=O
- 1-O-methyl-20-hydroxy-(5Z,8Z,11Z,14Z)-eicosatetraenoate (MNXM747821; chebi:145032), C21H34O3, charge 0, SMILES COC(=O)CCC/C=C\C/C=C\C/C=C\C/C=C\CCCCCO
- 1-O-methyl-12-hydroperoxy-20-hydroxy-(5Z,8Z,10E,14Z)-eicosatetraenoate (MNXM747823; chebi:145034), C21H34O5, charge 0, SMILES COC(=O)CCC/C=C\C/C=C\C=C\C(C/C=C\CCCCCO)OO

The same reaction in each source database:
- Rhea 61880: 1-O-methyl-20-hydroxy-(5Z,8Z,11Z,14Z)-eicosatetraenoate + O2 = 1-O-methyl-12-hydroperoxy-20-hydroxy-(5Z,8Z,10E,14Z)-eicosatetraenoate
